Reaction: 6-hydroxynicotinate,NADH:oxygen oxidoreductase (3-hydroxylating, decarboxylating)
KEGG reaction R08764

## Equation
6-Hydroxynicotinate + NADH + Oxygen + H+ <=> 2,5-Dihydroxypyridine + NAD+ + CO2 + H2O

## Compounds
  H2O (C00001, H2O)
  NAD+ (C00003, C21H28N7O14P2)
  NADH (C00004, C21H29N7O14P2)
  Oxygen (C00007, O2)
  CO2 (C00011, CO2)
  H+ (C00080, H)
  6-Hydroxynicotinate (C01020, C6H5NO3)
  2,5-Dihydroxypyridine (C01059, C5H5NO2)

## Substrate-product pairs
  NAD+ / NADH (RC00001)
  6-Hydroxynicotinate / 2,5-Dihydroxypyridine (RC00115)

## Pathways
  Nicotinate and nicotinamide metabolism (map00760)
  Metabolic pathways (map01100)
  Microbial metabolism in diverse environments (map01120)

## Modules
  Nicotinate degradation, nicotinate => fumarate (M00622)

## Enzymes
  6-hydroxynicotinate 3-monooxygenase (EC 1.14.13.114)

## Orthologs
  6-hydroxynicotinate 3-monooxygenase (nicC, K14974)

## Cross-references
  RHEA: 27336

## References
  Nakano H et al. Purification, characterization and gene cloning of 6-hydroxynicotinate 3-monooxygenase from Pseudomonas fluorescens TN5. Eur J Biochem 260:120-6 (1999) PMID:10091591
